PSMD1 (proteasome (prosome, macropain) 26S subunit, non-ATPase, 1)
Signalling relations curated in SPIKE. Organism: Homo sapiens.

Member of: 26S proteosome (complex)
Interacts with: HSP90AB1 (Y2H) [PMID 16263121, 17145710]; BCAR3 (Y2H) [PMID 17145710]; NFKB2 (Y2H) [PMID 14743216, 17145710]; TNFRSF10D (Y2H) [PMID 17145710]; UBQLN1 (IP) [PMID 16713569]; GABARAPL2 (Y2H) [PMID 17145710]; PAAF1 (Y2H) [PMID 17145710, 17353931]; PSMC4 (Y2H) [PMID 17145710, 17353931]; SMAD1 (Y2H) [PMID 15231748]; TRAF6 (Y2H) [PMID 14743216, 17145710]; TFE3 (Y2H) [PMID 17145710]; RAD23B (IP) [PMID 16712842, 16713569]; RAD23A [PMID 16712842]; PRKAB1 (Y2H) [PMID 17145710]; PSMD4 (IP) [PMID 16990800]; PSMD13 (IP) [PMID 17353931]; PSMD10 (Y2H) [PMID 17145710, 17353931]; IKBKE (Y2H) [PMID 17145710]; APC (Y2H) [PMID 20936779]; TNIK (Y2H) [PMID 17145710]; PSMD6 (Y2H) [PMID 17145710, 17353931]; ADRM1 (IP) [PMID 16713569, 16990800]; HLA-B (Y2H) [PMID 17145710]; YWHAZ [PMID 15161933]; CD40 (Y2H) [PMID 17145710]